Pglyrp1: innate immunity interactions
Curated in InnateDB. Organism: Mus musculus.

- Complex of 3 interactors (physical association). affinity chromatography technology, PMID 21247889
- HSPA1A physically interacts with Pglyrp1 (physical interaction). affinity chromatography technology, PMID 21247889
- HSPA6 interacts with Pglyrp1 (physical association). coimmunoprecipitation, PMID 14585845
- HSPBP1 physically interacts with Pglyrp1 (physical interaction). affinity chromatography technology, PMID 21247889